A drug group

This drug group is Fidrisertib.
KEGG drug group DG03275

Members
D12711  Fidrisertib (USAN/INN)
D12712  Fidrisertib succinate (USAN)
